One subsystem of iEcE24377_1341, a genome-scale metabolic model of Escherichia coli O139:H28 str. E24377A: 134 reactions and 53 genes.

1. 3-oxoacyl-[acyl-carrier-protein] reductase (n-C4:0), EC 1.1.1.100
   Acetoacetyl-ACP + H+ + NADPH <-> (3R)-3-Hydroxyacyl-[acyl-carrier protein] + NADP+  (cytosol)
   Genes: fabG
   MetaNetX MNXR94950

2. 3-hydroxyacyl-[acyl-carrier-protein] dehydratase (n-C4:0), EC 4.2.1.58
   (3R)-3-Hydroxyacyl-[acyl-carrier protein] -> But-2-enoyl-[acyl-carrier protein] + H2O  (cytosol)
   Genes: fabA or fabZ
   MetaNetX MNXR94885

3. Enoyl-[acyl-carrier-protein] reductase (NADH) (n-C4:0), EC 2.3.1.-
   But-2-enoyl-[acyl-carrier protein] + H+ + NADH -> Butyryl-ACP (n-C4:0ACP) + NAD+  (cytosol)
   Genes: fabI
   MetaNetX MNXR97863

4. 3-oxoacyl-[acyl-carrier-protein] synthase (n-C6:0), EC 2.3.1.86
   Butyryl-ACP (n-C4:0ACP) + H+ + Malonyl-[acyl-carrier protein] -> 3-Oxohexanoyl-[acyl-carrier protein] + Acyl carrier protein + CO2  (cytosol)
   Genes: fabF or fabB
   MetaNetX MNXR94963

5. 3-oxoacyl-[acyl-carrier-protein] reductase (n-C6:0), EC 2.3.1.86, 2.3.1.-, 2.3.1.85, 1.1.1.100
   3-Oxohexanoyl-[acyl-carrier protein] + H+ + NADPH <-> (R)-3-Hydroxyhexanoyl-[acyl-carrier protein] + NADP+  (cytosol)
   Genes: fabG
   KEGG R04953; MetaNetX MNXR94952

6. 3-hydroxyacyl-[acyl-carrier-protein] dehydratase (n-C6:0), EC 2.3.1.85, 4.2.1.58, 2.3.1.86, 4.2.1.59, 2.3.1.-
   (R)-3-Hydroxyhexanoyl-[acyl-carrier protein] -> H2O + Trans-Hex-2-enoyl-[acyl-carrier protein]  (cytosol)
   Genes: fabA or fabZ
   KEGG R04954; MetaNetX MNXR94887

7. Enoyl-[acyl-carrier-protein] reductase (NADH) (n-C6:0), EC 2.3.1.-
   H+ + NADH + Trans-Hex-2-enoyl-[acyl-carrier protein] -> Hexanoyl-ACP (n-C6:0ACP) + NAD+  (cytosol)
   Genes: fabI
   MetaNetX MNXR97865

8. 3-oxoacyl-[acyl-carrier-protein] synthase (n-C8:0), EC 2.3.1.86
   H+ + Hexanoyl-ACP (n-C6:0ACP) + Malonyl-[acyl-carrier protein] -> 3-Oxooctanoyl-[acyl-carrier protein] + Acyl carrier protein + CO2  (cytosol)
   Genes: fabB or fabF
   MetaNetX MNXR94964

9. 3-oxoacyl-[acyl-carrier-protein] reductase (n-C8:0), EC 2.3.1.86, 2.3.1.-, 2.3.1.85, 1.1.1.100
   3-Oxooctanoyl-[acyl-carrier protein] + H+ + NADPH <-> (R)-3-Hydroxyoctanoyl-[acyl-carrier protein] + NADP+  (cytosol)
   Genes: fabG
   KEGG R04536; MetaNetX MNXR94953

10. 3-hydroxyacyl-[acyl-carrier-protein] dehydratase (n-C8:0), EC 2.3.1.85, 4.2.1.58, 2.3.1.86, 4.2.1.61, 4.2.1.59, 2.3.1.-
   (R)-3-Hydroxyoctanoyl-[acyl-carrier protein] -> H2O + Trans-Oct-2-enoyl-[acyl-carrier protein]  (cytosol)
   Genes: fabA or fabZ
   KEGG R04537; MetaNetX MNXR94888

11. Enoyl-[acyl-carrier-protein] reductase (NADH) (n-C8:0), EC 2.3.1.-
   H+ + NADH + Trans-Oct-2-enoyl-[acyl-carrier protein] -> NAD+ + Octanoyl-ACP (n-C8:0ACP)  (cytosol)
   Genes: fabI
   MetaNetX MNXR97867

12. 3-oxoacyl-[acyl-carrier-protein] synthase (n-C10:0), EC 2.3.1.86
   H+ + Malonyl-[acyl-carrier protein] + Octanoyl-ACP (n-C8:0ACP) -> 3-Oxodecanoyl-[acyl-carrier protein] + Acyl carrier protein + CO2  (cytosol)
   Genes: fabB or fabF
   MetaNetX MNXR94954

13. 3-oxoacyl-[acyl-carrier-protein] reductase (n-C10:0), EC 2.3.1.86, 2.3.1.-, 2.3.1.85, 1.1.1.100
   3-Oxodecanoyl-[acyl-carrier protein] + H+ + NADPH <-> (R)-3-Hydroxydecanoyl-[acyl-carrier protein] + NADP+  (cytosol)
   Genes: fabG
   KEGG R04534; MetaNetX MNXR94941

14. 3-hydroxyacyl-[acyl-carrier-protein] dehydratase (n-C10:0), EC 2.3.1.85, 4.2.1.58, 4.2.1.60, 2.3.1.86, 4.2.1.61, 4.2.1.59, 2.3.1.-
   (R)-3-Hydroxydecanoyl-[acyl-carrier protein] -> H2O + Trans-Dec-2-enoyl-[acyl-carrier protein]  (cytosol)
   Genes: fabA or fabZ
   KEGG R04535; MetaNetX MNXR94876

15. Enoyl-[acyl-carrier-protein] reductase (NADH) (n-C10:0), EC 2.3.1.-
   H+ + NADH + Trans-Dec-2-enoyl-[acyl-carrier protein] -> Decanoyl-ACP (n-C10:0ACP) + NAD+  (cytosol)
   Genes: fabI
   MetaNetX MNXR97845

16. 3-oxoacyl-[acyl-carrier-protein] synthase (n-C12:0), EC 2.3.1.86
   Decanoyl-ACP (n-C10:0ACP) + H+ + Malonyl-[acyl-carrier protein] -> 3-Oxododecanoyl-[acyl-carrier protein] + Acyl carrier protein + CO2  (cytosol)
   Genes: fabF or fabB
   MetaNetX MNXR94955

17. 3-oxoacyl-[acyl-carrier-protein] reductase (n-C12:0), EC 2.3.1.86, 2.3.1.-, 2.3.1.85, 1.1.1.100
   3-Oxododecanoyl-[acyl-carrier protein] + H+ + NADPH <-> (R)-3-Hydroxydodecanoyl-[acyl-carrier protein] + NADP+  (cytosol)
   Genes: fabG
   KEGG R04964; MetaNetX MNXR94942

18. 3-hydroxyacyl-[acyl-carrier-protein] dehydratase (n-C12:0), EC 2.3.1.85, 4.2.1.58, 4.2.1.60, 2.3.1.86, 4.2.1.61, 4.2.1.59, 2.3.1.-
   (R)-3-Hydroxydodecanoyl-[acyl-carrier protein] -> H2O + Trans-Dodec-2-enoyl-[acyl-carrier protein]  (cytosol)
   Genes: fabZ or fabA
   KEGG R04965; MetaNetX MNXR94877

19. Enoyl-[acyl-carrier-protein] reductase (NADH) (n-C12:0), EC 2.3.1.-
   H+ + NADH + Trans-Dodec-2-enoyl-[acyl-carrier protein] -> Dodecanoyl-ACP (n-C12:0ACP) + NAD+  (cytosol)
   Genes: fabI
   MetaNetX MNXR97847

20. 3-oxoacyl-[acyl-carrier-protein] synthase (n-C14:0), EC 2.3.1.86
   Dodecanoyl-ACP (n-C12:0ACP) + H+ + Malonyl-[acyl-carrier protein] -> 3-Oxotetradecanoyl-[acyl-carrier protein] + Acyl carrier protein + CO2  (cytosol)
   Genes: fabB or fabF
   MetaNetX MNXR94957

21. 3-oxoacyl-[acyl-carrier-protein] reductase (n-C14:0), EC 2.3.1.86, 2.3.1.-, 2.3.1.85, 1.1.1.100
   3-Oxotetradecanoyl-[acyl-carrier protein] + H+ + NADPH <-> (R)-3-Hydroxytetradecanoyl-[acyl-carrier protein] + NADP+  (cytosol)
   Genes: fabG
   KEGG R04566; MetaNetX MNXR94944

22. 3-hydroxyacyl-[acyl-carrier-protein] dehydratase (n-C14:0), EC 2.3.1.85, 2.3.1.86, 4.2.1.61, 4.2.1.59, 2.3.1.-
   (R)-3-Hydroxytetradecanoyl-[acyl-carrier protein] -> H2O + Trans-Tetradec-2-enoyl-[acyl-carrier protein]  (cytosol)
   Genes: fabA or fabZ
   KEGG R04568; MetaNetX MNXR94879

23. Enoyl-[acyl-carrier-protein] reductase (NADH) (n-C14:0), EC 2.3.1.-
   H+ + NADH + Trans-Tetradec-2-enoyl-[acyl-carrier protein] -> Myristoyl-ACP (n-C14:0ACP) + NAD+  (cytosol)
   Genes: fabI
   MetaNetX MNXR97851

24. 3-oxoacyl-[acyl-carrier-protein] synthase (n-C16:0), EC 2.3.1.86
   H+ + Malonyl-[acyl-carrier protein] + Myristoyl-ACP (n-C14:0ACP) -> 3-Oxohexadecanoyl-[acyl-carrier protein] + Acyl carrier protein + CO2  (cytosol)
   Genes: fabB or fabF
   MetaNetX MNXR94959

25. 3-oxoacyl-[acyl-carrier-protein] reductase (n-C16:0), EC 2.3.1.86, 2.3.1.-, 2.3.1.85, 1.1.1.100
   3-Oxohexadecanoyl-[acyl-carrier protein] + H+ + NADPH <-> R-3-hydroxypalmitoyl-[acyl-carrier protein] + NADP+  (cytosol)
   Genes: fabG
   KEGG R04543; MetaNetX MNXR94946

26. 3-hydroxyacyl-[acyl-carrier-protein] dehydratase (n-C16:0), EC 2.3.1.85, 2.3.1.86, 4.2.1.61, 4.2.1.59, 2.3.1.-
   R-3-hydroxypalmitoyl-[acyl-carrier protein] -> H2O + Trans-Hexadec-2-enoyl-[acyl-carrier protein]  (cytosol)
   Genes: fabA or fabZ
   KEGG R04544; MetaNetX MNXR94881

27. Enoyl-[acyl-carrier-protein] reductase (NADH) (n-C16:0), EC 1.3.1.9
   H+ + NADH + Trans-Hexadec-2-enoyl-[acyl-carrier protein] -> NAD+ + Palmitoyl-ACP (n-C16:0ACP)  (cytosol)
   Genes: fabI
   MetaNetX MNXR97855

28. 3-oxoacyl-[acyl-carrier-protein] synthase (n-C18:0), EC 2.3.1.41
   H+ + Malonyl-[acyl-carrier protein] + Palmitoyl-ACP (n-C16:0ACP) -> 3-Oxooctadecanoyl-[acyl-carrier protein] + Acyl carrier protein + CO2  (cytosol)
   Genes: fabF or fabB
   MetaNetX MNXR94961

29. 3-oxoacyl-[acyl-carrier-protein] reductase (n-C18:0), EC 1.1.1.100
   3-Oxooctadecanoyl-[acyl-carrier protein] + H+ + NADPH <-> (R)-3-Hydroxyoctadecanoyl-[acyl-carrier protein] + NADP+  (cytosol)
   Genes: fabG
   MetaNetX MNXR94948

30. 3-hydroxyacyl-[acyl-carrier-protein] dehydratase (n-C18:0), EC 4.2.1.61, 4.2.1.-, 2.3.1.-
   (R)-3-Hydroxyoctadecanoyl-[acyl-carrier protein] -> H2O + Trans-octadec-2-enoyl-[acyl-carrier protein]  (cytosol)
   Genes: fabA or fabZ
   KEGG R07764; MetaNetX MNXR94883

31. Enoyl-[acyl-carrier-protein] reductase (NADH) (n-C18:0), EC 1.3.1.9
   H+ + NADH + Trans-octadec-2-enoyl-[acyl-carrier protein] -> NAD+ + Octadecanoyl-ACP (n-C18:0ACP)  (cytosol)
   Genes: fabI
   MetaNetX MNXR97859

32. Enoyl-[acyl-carrier-protein] reductase (NADPH) (n-C18:0), EC 1.3.1.10
   H+ + NADPH + Trans-octadec-2-enoyl-[acyl-carrier protein] -> NADP+ + Octadecanoyl-ACP (n-C18:0ACP)  (cytosol)
   Genes: fabI
   MetaNetX MNXR97860

33. Acyl-[acyl-carrier-protein] synthetase (n-C14:0), EC 6.2.1.20
   Acyl carrier protein + ATP + Tetradecanoate (n-C14:0) -> AMP + Myristoyl-ACP (n-C14:0ACP) + Diphosphate  (cytosol)
   Genes: aas and acpP
   MetaNetX MNXR95138

34. Fatty-acyl-ACP hydrolase, EC 3.1.2.14
   H2O + Myristoyl-ACP (n-C14:0ACP) -> Acyl carrier protein + H+ + Tetradecanoate (n-C14:0)  (cytosol)
   Genes: acpH
   MetaNetX MNXR99089

35. Acyl-[acyl-carrier-protein] synthetase  (n-C14:1), EC 6.2.1.20
   Acyl carrier protein + ATP + Tetradecenoate (n-C14:1) -> AMP + Diphosphate + Cis-tetradec-7-enoyl-[acyl-carrier protein] (n-C14:1)  (cytosol)
   Genes: aas and acpP
   MetaNetX MNXR95141

36. 3-oxoacyl-[acyl-carrier-protein] synthase (n-C16:1), EC 2.3.1.41
   H+ + Malonyl-[acyl-carrier protein] + Cis-tetradec-7-enoyl-[acyl-carrier protein] (n-C14:1) -> 3-oxo-cis-palm-9-eoyl-[acyl-carrier protein] + Acyl carrier protein + CO2  (cytosol)
   Genes: fabB
   MetaNetX MNXR94960

37. 3-oxoacyl-[acyl-carrier-protein] reductase (n-C16:1), EC 1.1.1.100
   3-oxo-cis-palm-9-eoyl-[acyl-carrier protein] + H+ + NADPH -> (R)-3-hydroxy-cis-palm-9-eoyl-[acyl-carrier protein] + NADP+  (cytosol)
   Genes: fabG
   MetaNetX MNXR94947

38. 3-hydroxyacyl-[acyl-carrier-protein] dehydratase (n-C16:1), EC 4.2.1.61
   (R)-3-hydroxy-cis-palm-9-eoyl-[acyl-carrier protein] -> H2O + Trans-3-cis-9-palmitoleoyl-[acyl-carrier protein]  (cytosol)
   Genes: fabZ or fabA
   MetaNetX MNXR94882

39. Enoyl-[acyl-carrier-protein] reductase (NADH) (n-C16:1), EC 1.3.1.9
   H+ + NADH + Trans-3-cis-9-palmitoleoyl-[acyl-carrier protein] -> Cis-hexadec-9-enoyl-[acyl-carrier protein] (n-C16:1) + NAD+  (cytosol)
   Genes: fabI
   MetaNetX MNXR97857

40. 3-oxoacyl-[acyl-carrier-protein] synthase (n-C18:1), EC 2.3.1.179
   H+ + Cis-hexadec-9-enoyl-[acyl-carrier protein] (n-C16:1) + Malonyl-[acyl-carrier protein] -> 3-oxo-cis-vacc-11-enoyl-[acyl-carrier protein] + Acyl carrier protein + CO2  (cytosol)
   Genes: fabF
   MetaNetX MNXR94962

41. 3-oxoacyl-[acyl-carrier-protein] reductase (n-C18:1), EC 1.1.1.100
   3-oxo-cis-vacc-11-enoyl-[acyl-carrier protein] + H+ + NADPH -> (R)-3-hydroxy-cis-vacc-11-enoyl-[acyl-carrier protein] + NADP+  (cytosol)
   Genes: fabG
   MetaNetX MNXR94949

42. 3-hydroxyacyl-[acyl-carrier-protein] dehydratase (n-C18:1), EC 4.2.1.61
   (R)-3-hydroxy-cis-vacc-11-enoyl-[acyl-carrier protein] -> H2O + Trans-3-cis-11-vacceoyl-[acyl-carrier protein]  (cytosol)
   Genes: fabA or fabZ
   MetaNetX MNXR94884

43. Enoyl-[acyl-carrier-protein] reductase (NADH) (n-C18:1), EC 1.3.1.9
   H+ + NADH + Trans-3-cis-11-vacceoyl-[acyl-carrier protein] -> NAD+ + Cis-octadec-11-enoyl-[acyl-carrier protein] (n-C18:1)  (cytosol)
   Genes: fabI
   MetaNetX MNXR97861

44. Enoyl-[acyl-carrier-protein] reductase (NADPH) (n-C18:1), EC 1.3.1.10
   H+ + NADPH + Trans-3-cis-11-vacceoyl-[acyl-carrier protein] -> NADP+ + Cis-octadec-11-enoyl-[acyl-carrier protein] (n-C18:1)  (cytosol)
   Genes: fabI
   MetaNetX MNXR97862

45. Acyl-[acyl-carrier-protein] synthetase  (n-C16:0), EC 6.2.1.20
   Acyl carrier protein + ATP + Hexadecanoate (n-C16:0) -> AMP + Palmitoyl-ACP (n-C16:0ACP) + Diphosphate  (cytosol)
   Genes: aas and acpP
   MetaNetX MNXR95142

46. Fatty-acyl-ACP hydrolase, EC 3.1.2.14
   H2O + Palmitoyl-ACP (n-C16:0ACP) -> Acyl carrier protein + H+ + Hexadecanoate (n-C16:0)  (cytosol)
   Genes: acpH
   MetaNetX MNXR99097

47. Acyl-[acyl-carrier-protein] synthetase  (n-C16:1)
   Acyl carrier protein + ATP + Hexadecenoate (n-C16:1) -> AMP + Cis-hexadec-9-enoyl-[acyl-carrier protein] (n-C16:1) + Diphosphate  (cytosol)
   Genes: aas and acpP
   MetaNetX MNXR95143

48. Fatty-acyl-ACP hydrolase, EC 3.1.2.14
   H2O + Cis-hexadec-9-enoyl-[acyl-carrier protein] (n-C16:1) -> Acyl carrier protein + H+ + Hexadecenoate (n-C16:1)  (cytosol)
   Genes: acpH
   MetaNetX MNXR99103

49. Acyl-[acyl-carrier-protein] synthetase  (n-C18:1)
   Acyl carrier protein + ATP + Octadecenoate (n-C18:1) -> AMP + Cis-octadec-11-enoyl-[acyl-carrier protein] (n-C18:1) + Diphosphate  (cytosol)
   Genes: aas and acpP
   MetaNetX MNXR95144

50. Acyl-[acyl-carrier-protein] synthetase  (n-C18:0), EC 6.2.1.20
   Acyl carrier protein + ATP + Octadecanoate (n-C18:0) -> AMP + Octadecanoyl-ACP (n-C18:0ACP) + Diphosphate  (cytosol)
   Genes: aas and acpP
   MetaNetX MNXR95145

51. Acyl-[acyl-carrier-protein] synthetase  (n-C12:0), EC 6.2.1.
   Acyl carrier protein + ATP + Dodecanoate (n-C12:0) -> AMP + Dodecanoyl-ACP (n-C12:0ACP) + Diphosphate  (cytosol)
   Genes: aas and acpP
   MetaNetX MNXR95146

52. Fatty-acyl-ACP hydrolase, EC 3.1.2.21
   Dodecanoyl-ACP (n-C12:0ACP) + H2O -> Acyl carrier protein + Dodecanoate (n-C12:0) + H+  (cytosol)
   Genes: acpH
   MetaNetX MNXR99087

53. Acyl-[acyl-carrier-protein] synthetase  (n-C10:0), EC 6.2.1.20
   Acyl carrier protein + ATP + Decanoate (n-C10:0) -> AMP + Decanoyl-ACP (n-C10:0ACP) + Diphosphate  (cytosol)
   Genes: aas and acpP
   MetaNetX MNXR95147

54. Fatty-acyl-ACP hydrolase, EC 3.1.2.21
   Decanoyl-ACP (n-C10:0ACP) + H2O -> Acyl carrier protein + Decanoate (n-C10:0) + H+  (cytosol)
   Genes: acpH
   MetaNetX MNXR99086

55. Acyl-[acyl-carrier-protein] synthetase  (n-C8:0), EC 6.2.1.
   Acyl carrier protein + ATP + Octanoate (n-C8:0) -> AMP + Octanoyl-ACP (n-C8:0ACP) + Diphosphate  (cytosol)
   Genes: aas and acpP
   MetaNetX MNXR95148

56. Fatty-acyl-ACP hydrolase, EC 3.1.2.21
   H2O + Octanoyl-ACP (n-C8:0ACP) -> Acyl carrier protein + H+ + Octanoate (n-C8:0)  (cytosol)
   Genes: acpH
   MetaNetX MNXR99125

57. Enoyl-[acyl-carrier-protein] reductase (NADPH) (n-C16:1), EC 1.3.1.10
   H+ + NADPH + Trans-3-cis-9-palmitoleoyl-[acyl-carrier protein] -> Cis-hexadec-9-enoyl-[acyl-carrier protein] (n-C16:1) + NADP+  (cytosol)
   Genes: fabI
   MetaNetX MNXR97858

58. Fatty-acyl-ACP hydrolase, EC 3.1.2.14
   H2O + Cis-tetradec-7-enoyl-[acyl-carrier protein] (n-C14:1) -> Acyl carrier protein + H+ + Tetradecenoate (n-C14:1)  (cytosol)
   Genes: acpH
   MetaNetX MNXR99093

59. Enoyl-[acyl-carrier-protein] reductase (NADPH) (n-C16:0), EC 1.3.1.10
   H+ + NADPH + Trans-Hexadec-2-enoyl-[acyl-carrier protein] -> NADP+ + Palmitoyl-ACP (n-C16:0ACP)  (cytosol)
   Genes: fabI
   MetaNetX MNXR97856

60. Enoyl-[acyl-carrier-protein] reductase (NADPH) (n-C14:0), EC 2.3.1.86
   H+ + NADPH + Trans-Tetradec-2-enoyl-[acyl-carrier protein] -> Myristoyl-ACP (n-C14:0ACP) + NADP+  (cytosol)
   Genes: fabI
   MetaNetX MNXR97852

61. Enoyl-[acyl-carrier-protein] reductase (NADPH) (n-C12:0), EC 2.3.1.86
   H+ + NADPH + Trans-Dodec-2-enoyl-[acyl-carrier protein] -> Dodecanoyl-ACP (n-C12:0ACP) + NADP+  (cytosol)
   Genes: fabI
   MetaNetX MNXR97848

62. Enoyl-[acyl-carrier-protein] reductase (NADPH) (n-C10:0), EC 2.3.1.86
   H+ + NADPH + Trans-Dec-2-enoyl-[acyl-carrier protein] -> Decanoyl-ACP (n-C10:0ACP) + NADP+  (cytosol)
   Genes: fabI
   MetaNetX MNXR97846

63. Trans-2-decenoyl-ACP isomerase
   Trans-Dec-2-enoyl-[acyl-carrier protein] <-> Cis-dec-3-enoyl-[acyl-carrier protein] (n-C10:1)  (cytosol)
   Genes: fabA
   MetaNetX MNXR104659

64. 3-oxoacyl-[acyl-carrier-protein] synthase (n-C12:1), EC 2.3.1.41
   Cis-dec-3-enoyl-[acyl-carrier protein] (n-C10:1) + H+ + Malonyl-[acyl-carrier protein] -> 3-oxo-cis-dodec-5-enoyl-[acyl-carrier protein] + Acyl carrier protein + CO2  (cytosol)
   Genes: fabB
   MetaNetX MNXR94956

65. 3-oxoacyl-[acyl-carrier-protein] reductase (n-C12:1), EC 1.1.1.100
   3-oxo-cis-dodec-5-enoyl-[acyl-carrier protein] + H+ + NADPH -> (R)-3-hydroxy-cis-dodec-5-enoyl-[acyl-carrier protein] + NADP+  (cytosol)
   Genes: fabG
   MetaNetX MNXR94943

66. 3-hydroxyacyl-[acyl-carrier-protein] dehydratase (n-C12:1), EC 4.2.1.61
   (R)-3-hydroxy-cis-dodec-5-enoyl-[acyl-carrier protein] -> H2O + Trans-3-cis-5-dodecenoyl-[acyl-carrier protein]  (cytosol)
   Genes: fabZ or fabA
   MetaNetX MNXR94878

67. Enoyl-[acyl-carrier-protein] reductase (NADH) (n-C12:1), EC 1.3.1.9
   H+ + NADH + Trans-3-cis-5-dodecenoyl-[acyl-carrier protein] -> Cis-dodec-5-enoyl-[acyl-carrier protein] (n-C12:1) + NAD+  (cytosol)
   Genes: fabI
   MetaNetX MNXR97849

68. 3-oxoacyl-[acyl-carrier-protein] synthase (n-C14:1), EC 2.3.1.41
   Cis-dodec-5-enoyl-[acyl-carrier protein] (n-C12:1) + H+ + Malonyl-[acyl-carrier protein] -> 3-oxo-cis-myristol-7-eoyl-[acyl-carrier protein] + Acyl carrier protein + CO2  (cytosol)
   Genes: fabB
   MetaNetX MNXR94958

69. 3-oxoacyl-[acyl-carrier-protein] reductase (n-C14:1), EC 1.1.1.100
   3-oxo-cis-myristol-7-eoyl-[acyl-carrier protein] + H+ + NADPH -> (R)-3-hydroxy-cis-myristol-7-eoyl-[acyl-carrier protein] + NADP+  (cytosol)
   Genes: fabG
   MetaNetX MNXR94945

70. 3-hydroxyacyl-[acyl-carrier-protein] dehydratase (n-C14:1), EC 4.2.1.61
   (R)-3-hydroxy-cis-myristol-7-eoyl-[acyl-carrier protein] -> H2O + Trans-3-cis-7-myristoleoyl-[acyl-carrier protein]  (cytosol)
   Genes: fabA or fabZ
   MetaNetX MNXR94880

71. Enoyl-[acyl-carrier-protein] reductase (NADH) (n-C14:1), EC 1.3.1.9
   H+ + NADH + Trans-3-cis-7-myristoleoyl-[acyl-carrier protein] -> NAD+ + Cis-tetradec-7-enoyl-[acyl-carrier protein] (n-C14:1)  (cytosol)
   Genes: fabI
   MetaNetX MNXR97853

72. Enoyl-[acyl-carrier-protein] reductase (NADPH) (n-C14:1), EC 1.3.1.10
   H+ + NADPH + Trans-3-cis-7-myristoleoyl-[acyl-carrier protein] -> NADP+ + Cis-tetradec-7-enoyl-[acyl-carrier protein] (n-C14:1)  (cytosol)
   Genes: fabI
   MetaNetX MNXR97854

73. Enoyl-[acyl-carrier-protein] reductase (NADPH) (n-C12:1), EC 1.3.1.10
   H+ + NADPH + Trans-3-cis-5-dodecenoyl-[acyl-carrier protein] -> Cis-dodec-5-enoyl-[acyl-carrier protein] (n-C12:1) + NADP+  (cytosol)
   Genes: fabI
   MetaNetX MNXR97850

74. Enoyl-[acyl-carrier-protein] reductase (NADPH) (n-C8:0), EC 2.3.1.86
   H+ + NADPH + Trans-Oct-2-enoyl-[acyl-carrier protein] -> NADP+ + Octanoyl-ACP (n-C8:0ACP)  (cytosol)
   Genes: fabI
   MetaNetX MNXR97868

75. Enoyl-[acyl-carrier-protein] reductase (NADPH) (n-C6:0), EC 2.3.1.86
   H+ + NADPH + Trans-Hex-2-enoyl-[acyl-carrier protein] -> Hexanoyl-ACP (n-C6:0ACP) + NADP+  (cytosol)
   Genes: fabI
   MetaNetX MNXR97866

76. Enoyl-[acyl-carrier-protein] reductase (NADPH) (n-C4:0), EC 2.3.1.86
   But-2-enoyl-[acyl-carrier protein] + H+ + NADPH -> Butyryl-ACP (n-C4:0ACP) + NADP+  (cytosol)
   Genes: fabI
   MetaNetX MNXR97864

77. D-alanine-D-alanine ligase (reversible), EC 6.3.2.4
   2 D-Alanine + ATP <-> ADP + D-Alanyl-D-alanine + H+ + Phosphate  (cytosol)
   Genes: ddlA or ddlB
   Rhea 11226, 11224; KEGG R01150; MetaNetX MNXR95678

78. UDP-N-acetylmuramoyl-L-alanyl-D-glutamyl-meso-2,6-diaminopimeloyl-D-alanyl-D-alanine synthetase, EC 6.3.2.10
   D-Alanyl-D-alanine + ATP + UDP-N-acetylmuramoyl-L-alanyl-D-gamma-glutamyl-meso-2,6-diaminopimelate -> ADP + H+ + Phosphate + UDP-N-acetylmuramoyl-L-alanyl-D-glutamyl-meso-2,6-diaminopimeloyl-D-alanyl-D-alanine  (cytosol)
   Genes: murF
   MetaNetX MNXR105094

79. Phospho-N-acetylmuramoyl-pentapeptide-transferase (meso-2,6-diaminopimelate), EC 2.7.8.13
   Undecaprenyl phosphate + UDP-N-acetylmuramoyl-L-alanyl-D-glutamyl-meso-2,6-diaminopimeloyl-D-alanyl-D-alanine -> Undecaprenyl-diphospho-N-acetylmuramoyl-L-alanyl-D-glutamyl-meso-2,6-diaminopimeloyl-D-alanyl-D-alanine + UMP  (cytosol)
   Genes: mraY
   MetaNetX MNXR102373

80. UDP-N-acetylglucosamine-N-acetylmuramyl-(pentapeptide)pyrophosphoryl-undecaprenol N-acetylglucosamine transferase, EC 2.4.1.227
   UDP-N-acetyl-D-glucosamine + Undecaprenyl-diphospho-N-acetylmuramoyl-L-alanyl-D-glutamyl-meso-2,6-diaminopimeloyl-D-alanyl-D-alanine -> H+ + Undecaprenyl-diphospho-N-acetylmuramoyl-(N-acetylglucosamine)-L-ala-D-glu-meso-2,6-diaminopimeloyl-D-ala-D-ala + UDP  (cytosol)
   Genes: murG
   Rhea 31228, 31227; KEGG R05032, R06174; MetaNetX MNXR139325

81. Fatty-acid-CoA ligase (decanoate transport via vectoral Co-A coupling)
   ATP [cytosol] + CoA [cytosol] + Decanoate (n-C10:0) [periplasm] + H+ [periplasm] -> AMP [cytosol] + Decanoyl-CoA (n-C10:0CoA) [cytosol] + H+ [cytosol] + Diphosphate [cytosol]
   Genes: fadD or fadK
   MetaNetX MNXR99142

82. Fatty-acid-CoA thioesterase (decanoate), EC 3.1.2.2
   Decanoyl-CoA (n-C10:0CoA) + H2O -> CoA + Decanoate (n-C10:0) + H+  (cytosol)
   Genes: tesB
   MetaNetX MNXR99127

83. Fatty-acid-CoA ligase (dodecanoate transport via vectoral Co-A coupling)
   ATP [cytosol] + CoA [cytosol] + Dodecanoate (n-C12:0) [periplasm] + H+ [periplasm] -> AMP [cytosol] + Dodecanoyl-CoA (n-C12:0CoA) [cytosol] + H+ [cytosol] + Diphosphate [cytosol]
   Genes: fadK or fadD
   MetaNetX MNXR99144

84. Fatty-acid-CoA thioesterase (dodecanoate), EC 3.1.2.2
   Dodecanoyl-CoA (n-C12:0CoA) + H2O -> CoA + Dodecanoate (n-C12:0) + H+  (cytosol)
   Genes: tesB
   MetaNetX MNXR99128

85. Fatty-acid-CoA ligase (tetradecanoate transport via vectoral Co-A coupling)
   ATP [cytosol] + CoA [cytosol] + H+ [periplasm] + Tetradecanoate (n-C14:0) [periplasm] -> AMP [cytosol] + H+ [cytosol] + Diphosphate [cytosol] + Tetradecanoyl-CoA (n-C14:0CoA) [cytosol]
   Genes: fadK or fadD
   MetaNetX MNXR99147

86. Fatty-acid-CoA thioesterase (tetradecanoate), EC 3.1.2.2
   H2O + Tetradecanoyl-CoA (n-C14:0CoA) -> CoA + H+ + Tetradecanoate (n-C14:0)  (cytosol)
   Genes: tesB
   MetaNetX MNXR99129

87. Fatty-acid-CoA ligase (tetradecenoate transport via vectoral Co-A coupling)
   ATP [cytosol] + CoA [cytosol] + H+ [periplasm] + Tetradecenoate (n-C14:1) [periplasm] -> AMP [cytosol] + H+ [cytosol] + Diphosphate [cytosol] + Tetradecenoyl-CoA (n-C14:1CoA) [cytosol]
   Genes: fadK or fadD
   MetaNetX MNXR99149

88. Fatty-acid-CoA thioesterase (tetradecenoate)
   H2O + Tetradecenoyl-CoA (n-C14:1CoA) -> CoA + H+ + Tetradecenoate (n-C14:1)  (cytosol)
   Genes: tesB
   MetaNetX MNXR99130

89. Fatty-acid-CoA ligase (hexadecanoate transport via vectoral Co-A coupling)
   ATP [cytosol] + CoA [cytosol] + H+ [periplasm] + Hexadecanoate (n-C16:0) [periplasm] -> AMP [cytosol] + H+ [cytosol] + Palmitoyl-CoA (n-C16:0CoA) [cytosol] + Diphosphate [cytosol]
   Genes: fadK or fadD
   Rhea 51716, 51719; MetaNetX MNXR99155

90. Fatty-acid-CoA thioesterase (hexadecanoate), EC 3.1.2.22, 3.1.2.2
   H2O + Palmitoyl-CoA (n-C16:0CoA) -> CoA + H+ + Hexadecanoate (n-C16:0)  (cytosol)
   Genes: tesB
   Rhea 16648, 16645; KEGG R01274; MetaNetX MNXR99131

91. Fatty-acid-CoA ligase (hexadecenoate transport via vectoral Co-A coupling)
   ATP [cytosol] + CoA [cytosol] + H+ [periplasm] + Hexadecenoate (n-C16:1) [periplasm] -> AMP [cytosol] + H+ [cytosol] + Hexadecenoyl-CoA (n-C16:1CoA) [cytosol] + Diphosphate [cytosol]
   Genes: fadD or fadK
   MetaNetX MNXR99158

92. Fatty-acid-CoA thioesterase (hexadecenoate)
   H2O + Hexadecenoyl-CoA (n-C16:1CoA) -> CoA + H+ + Hexadecenoate (n-C16:1)  (cytosol)
   Genes: tesB
   MetaNetX MNXR99132

93. Ethanolamine ammonia-lyase, EC 4.3.1.7
   Ethanolamine -> Acetaldehyde + Ammonium  (cytosol)
   Genes: eutC and eutB
   Rhea 15313, 15314; KEGG R00749; MetaNetX MNXR97968

94. Fatty-acid-CoA ligase (octadecanoate transport via vectoral Co-A coupling)
   ATP [cytosol] + CoA [cytosol] + H+ [periplasm] + Octadecanoate (n-C18:0) [periplasm] -> AMP [cytosol] + H+ [cytosol] + Diphosphate [cytosol] + Stearoyl-CoA (n-C18:0CoA) [cytosol]
   Genes: fadK or fadD
   Rhea 51723, 51720; MetaNetX MNXR99167

95. Fatty-acid-CoA thioesterase (octadecanoate), EC 3.1.2.2
   H2O + Stearoyl-CoA (n-C18:0CoA) -> CoA + H+ + Octadecanoate (n-C18:0)  (cytosol)
   Genes: tesB
   Rhea 30142, 30140; KEGG R08174; MetaNetX MNXR99133

96. Fatty-acid-CoA ligase (octadecenoate transport via vectoral Co-A coupling)
   ATP [cytosol] + CoA [cytosol] + H+ [periplasm] + Octadecenoate (n-C18:1) [periplasm] -> AMP [cytosol] + H+ [cytosol] + Octadecenoyl-CoA (n-C18:1CoA) [cytosol] + Diphosphate [cytosol]
   Genes: fadD or fadK
   MetaNetX MNXR99173

97. Fatty-acid-CoA thioesterase (octadecenoate)
   H2O + Octadecenoyl-CoA (n-C18:1CoA) -> CoA + H+ + Octadecenoate (n-C18:1)  (cytosol)
   Genes: tesB
   MetaNetX MNXR99134

98. Fatty-acid-CoA ligase (hexanoate transport via vectoral Co-A coupling)
   ATP [cytosol] + CoA [cytosol] + H+ [periplasm] + Hexanoate (n-C6:0) [periplasm] -> AMP [cytosol] + H+ [cytosol] + Hexanoyl-CoA (n-C6:0CoA) [cytosol] + Diphosphate [cytosol]
   Genes: fadD or fadK
   MetaNetX MNXR99204

99. Fatty-acid-CoA thioesterase (hexanoate)
   H2O + Hexanoyl-CoA (n-C6:0CoA) -> CoA + H+ + Hexanoate (n-C6:0)  (cytosol)
   Genes: tesB
   MetaNetX MNXR99139

100. Fatty-acid-CoA ligase (octanoate transport via vectoral Co-A coupling)
   ATP [cytosol] + CoA [cytosol] + H+ [periplasm] + Octanoate (n-C8:0) [periplasm] -> AMP [cytosol] + H+ [cytosol] + Octanoyl-CoA (n-C8:0CoA) [cytosol] + Diphosphate [cytosol]
   Genes: fadD or fadK
   Rhea 51824, 51825; MetaNetX MNXR99206

101. Fatty-acid-CoA thioesterase (octanoate)
   H2O + Octanoyl-CoA (n-C8:0CoA) -> CoA + H+ + Octanoate (n-C8:0)  (cytosol)
   Genes: tesB
   Rhea 30143, 30144; MetaNetX MNXR99140

102. Glucosamine-1-phosphate N-acetyltransferase, EC 2.3.1.4, 2.3.1.157
   Acetyl-CoA + D-Glucosamine 1-phosphate -> N-Acetyl-D-glucosamine 1-phosphate + CoA + H+  (cytosol)
   Genes: glmU
   MetaNetX MNXR99841

103. UDP-N-acetylglucosamine diphosphorylase, EC 2.7.7.23
   N-Acetyl-D-glucosamine 1-phosphate + H+ + UTP -> Diphosphate + UDP-N-acetyl-D-glucosamine  (cytosol)
   Genes: glmU
   MetaNetX MNXR105033

104. UDP-N-acetylglucosamine:undecaprenylphosphate N-acetylglucosamine -1-phosphate transferase
   UDP-N-acetyl-D-glucosamine + Undecaprenyl phosphate -> UMP + Undecaprenyl diphospho N-acetyl-glucosamine  (cytosol)
   Genes: wecA
   MetaNetX MNXR95251

105. UDP-N-acetyl-D-mannosaminuronic acid transferase, EC 2.4.1.180
   UDP-N-acetyl-D-mannosaminouronate + Undecaprenyl diphospho N-acetyl-glucosamine -> H+ + UDP + Undecaprenyl-diphospho-N-acetylglucosamine-N-acetylmannosaminuronate  (cytosol)
   Genes: EcE24377A_4307
   Rhea 28367, 28369; KEGG R04477; MetaNetX MNXR95274

106. DTDP-N-4-acetamido-4,6-dideoxy-D-galactose transferase, EC 2.4.1.325
   DTDP-4-acetamido-4,6-dideoxy-D-galactose + Undecaprenyl-diphospho-N-acetylglucosamine-N-acetylmannosaminuronate -> DTDP + H+ + Undecaprenyl-diphospho N-acetylglucosamine-N-acetylmannosaminuronate-N-acetamido-4,6-dideoxy-D-galactose  (cytosol)
   Genes: wecF
   MetaNetX MNXR95151

107. UDP-N-acetylglucosamine 1-carboxyvinyltransferase, EC 2.5.1.7
   Phosphoenolpyruvate + UDP-N-acetyl-D-glucosamine -> Phosphate + UDP-N-acetyl-3-O-(1-carboxyvinyl)-D-glucosamine  (cytosol)
   Genes: murA
   Rhea 18681, 18682; KEGG R00660; MetaNetX MNXR105032

108. UDP-N-acetylenolpyruvoylglucosamine reductase, EC 1.3.1.98
   H+ + NADPH + UDP-N-acetyl-3-O-(1-carboxyvinyl)-D-glucosamine -> NADP+ + UDP-N-acetylmuramate  (cytosol)
   Genes: murB
   Rhea 12251, 12250; KEGG R03192; MetaNetX MNXR141027

109. UDP-N-acetylmuramoyl-L-alanine synthetase, EC 6.3.2.8
   L-Alanine + ATP + UDP-N-acetylmuramate -> ADP + H+ + Phosphate + UDP-N-acetylmuramoyl-L-alanine  (cytosol)
   Genes: murC
   Rhea 23372, 23374; KEGG R03193; MetaNetX MNXR141024

110. UDP-N-acetylmuramoyl-L-alanyl-D-glutamate synthetase, EC 6.3.2.9
   ATP + D-Glutamate + UDP-N-acetylmuramoyl-L-alanine -> ADP + H+ + Phosphate + UDP-N-acetylmuramoyl-L-alanyl-D-glutamate  (cytosol)
   Genes: murD
   Rhea 16430, 16429; KEGG R02783; MetaNetX MNXR105038

111. UDP-N-acetylmuramoyl-L-alanyl-D-glutamyl-meso-2,6-diaminopimelate synthetase, EC 6.3.2.13
   Meso-2,6-Diaminoheptanedioate + ATP + UDP-N-acetylmuramoyl-L-alanyl-D-glutamate -> ADP + H+ + Phosphate + UDP-N-acetylmuramoyl-L-alanyl-D-gamma-glutamyl-meso-2,6-diaminopimelate  (cytosol)
   Genes: murE
   MetaNetX MNXR105013

112. UDP-N-acetylglucosamine 2-epimerase, EC 5.1.3.14
   UDP-N-acetyl-D-glucosamine <-> UDP-N-acetyl-D-mannosamine  (cytosol)
   Genes: EcE24377A_4297
   Rhea 17214, 17215; KEGG R00420; MetaNetX MNXR141025

113. UDP-N-acetyl-D-mannosamine oxidoreductase, EC 1.1.1.336
   H2O + 2 NAD+ + UDP-N-acetyl-D-mannosamine -> 3 H+ + 2 NADH + UDP-N-acetyl-D-mannosaminouronate  (cytosol)
   Genes: wecC
   Rhea 25782, 25780; KEGG R03317; MetaNetX MNXR141283

114. Glucose-1-phosphate thymidylyltransferase, EC 2.7.7.24
   DTTP + D-Glucose 1-phosphate + H+ -> DTDPglucose + Diphosphate  (cytosol)
   Genes: rfbA1 or rfbA2
   Rhea 15226, 15227; KEGG R02328; MetaNetX MNXR99846

115. DTDPglucose 4,6-dehydratase, EC 4.2.1.46
   DTDPglucose -> DTDP-4-dehydro-6-deoxy-D-glucose + H2O  (cytosol)
   Genes: rfbB1 or rfbB2
   Rhea 17221, 17222; KEGG R06513; MetaNetX MNXR104761

116. DTDP-4-amino-4,6-dideoxy-D-glucose transaminase, EC 2.6.1.59
   DTDP-4-dehydro-6-deoxy-D-glucose + L-Glutamate -> 2-Oxoglutarate + DTDP-4-amino-4,6-dideoxy-D-galactose  (cytosol)
   Genes: wecE
   Rhea 28633, 28632; KEGG R04438; MetaNetX MNXR104758

117. DTDP-4-amino-4,6-dideoxy-D-glucose acetyltransferase, EC 2.3.1.210
   Acetyl-CoA + DTDP-4-amino-4,6-dideoxy-D-galactose -> CoA + DTDP-4-acetamido-4,6-dideoxy-D-galactose + H+  (cytosol)
   Genes: wecD
   Rhea 34445, 34443; KEGG R10142; MetaNetX MNXR104757

118. DTDP-4-dehydrorhamnose 3,5-epimerase, EC 5.1.3.13
   DTDP-4-dehydro-6-deoxy-D-glucose -> DTDP-4-dehydro-6-deoxy-L-mannose  (cytosol)
   Genes: rfbC
   Rhea 16970, 16969; KEGG R06514; MetaNetX MNXR104759

119. DTDP-4-dehydrorhamnose reductase, EC 1.1.1.133
   DTDP-4-dehydro-6-deoxy-L-mannose + H+ + NADPH -> DTDP-L-rhamnose + NADP+  (cytosol)
   Genes: rfbD
   Rhea 21796, 21797; KEGG R02777; MetaNetX MNXR104760

120. UTP-glucose-1-phosphate uridylyltransferase (irreversible), EC 2.7.7.9, 2.7.7.64
   D-Glucose 1-phosphate + H+ + UTP -> Diphosphate + UDPglucose  (cytosol)
   Genes: galU
   Rhea 19889, 19892; KEGG R00289; MetaNetX MNXR143121

121. UDPglucose 6-dehydrogenase, EC 1.1.1.22
   H2O + 2 NAD+ + UDPglucose -> 3 H+ + 2 NADH + UDP-D-glucuronate  (cytosol)
   Genes: ugd
   Rhea 23598, 23599; KEGG R00286; MetaNetX MNXR141783

122. Glutamine-fructose-6-phosphate transaminase, EC 2.6.1.16
   D-Fructose 6-phosphate + L-Glutamine -> D-Glucosamine 6-phosphate + L-Glutamate  (cytosol)
   Genes: glmS
   MetaNetX MNXR100107

123. Phosphoglucosamine mutase, EC 5.4.2.10
   D-Glucosamine 1-phosphate <-> D-Glucosamine 6-phosphate  (cytosol)
   Genes: glmM
   Rhea 23427, 23425; KEGG R02060; MetaNetX MNXR102526

124. Glutamate racemase, EC 5.1.1.3
   D-Glutamate <-> L-Glutamate  (cytosol)
   Genes: murI
   Rhea 12813, 12814; KEGG R00260; MetaNetX MNXR100288

125. Myo-inositol 1-phosphatase, EC 3.1.3.25
   H2O + 1D-myo-Inositol 1-phosphate -> Myo-Inositol + Phosphate  (cytosol)
   Genes: suhB
   Rhea 27670, 27671; KEGG R01185; MetaNetX MNXR101570

126. Undecaprenyl-diphosphatase
   H2O + Undecaprenyl diphosphate -> H+ + Phosphate + Undecaprenyl phosphate  (cytosol)
   Genes: EcE24377A_0912 or pgpB or uppP
   Rhea 17069, 17070; MetaNetX MNXR105042

127. Undecaprenyl phosphate 4-amino-4-deoxy L-arabinose synthase
   Undecaprenyl phosphate + Uridine 5''-diphospho-{beta}-4-deoxy-4-amino-L-arabinose -> Undecaprenyl phosphate-4-amino-4-deoxy-L-arabinose + UDP  (cytosol)
   Genes: arnC
   MetaNetX MNXR105134

128. Undecaprenyl-diphosphatase (periplasm)
   H2O + Undecaprenyl diphosphate -> H+ + Phosphate + Undecaprenyl phosphate  (periplasm)
   Genes: pgpB or uppP or EcE24377A_0912
   Rhea 17069, 17070; MetaNetX MNXR105042

129. GDP-4-dehydro-6-deoxy-D-mannose epimerase, EC 5
   GDP-4-dehydro-6-deoxy-D-mannose -> GDP-4-oxo-L-fucose  (cytosol)
   Genes: fcl
   MetaNetX MNXR100087

130. GDP-4-oxo-L-fucose reductase, EC 1.1.1.271
   GDP-4-oxo-L-fucose + H+ + NADPH -> GDP-L-fucose + NADP+  (cytosol)
   Genes: fcl
   MetaNetX MNXR100393

131. GDP-mannose mannosyl hydrolase
   GDP-D-mannose + H2O -> GDP + H+ + D-Mannose  (cytosol)
   Genes: nudD
   Rhea 28102, 28104; MetaNetX MNXR100091

132. GDP-mannose phyrophosphatase, EC 3.6.1.-, 3.6.1.21
   GDP-D-mannose + H2O -> GMP + 2 H+ + D-Mannose 1-phosphate  (cytosol)
   Genes: EcE24377A_2746
   Rhea 27981, 27980; KEGG R00881; MetaNetX MNXR100092

133. Mannose-1-phosphate guanylyltransferase (GDP), EC 2.7.7.22
   GDP + H+ + D-Mannose 1-phosphate -> GDP-D-mannose + Phosphate  (cytosol)
   Genes: manC
   Rhea 12906, 12908; KEGG R00883; MetaNetX MNXR101376

134. GDP-D-mannose dehydratase, EC 4.2.1.47
   GDP-D-mannose -> GDP-4-dehydro-6-deoxy-D-mannose + H2O  (cytosol)
   Genes: gmd
   Rhea 23823, 23822; KEGG R00888; MetaNetX MNXR100377

Genes: fabA, fabZ, fabG, aas, acpP, fabB, fabF, wecF, wecA, EcE24377A_4307, ddlA, ddlB, tesB, fabI, fadD, fadK, eutC, eutB, acpH, glmU, rfbA1, rfbA2, galU, fcl, nudD, EcE24377A_2746, glmS, murI, gmd, manC, suhB, glmM, mraY, wecD, wecE, rfbC, rfbD, rfbB1, rfbB2, murA, murG, murD, murC, murE, murB, wecC, EcE24377A_4297, EcE24377A_0912, pgpB, uppP, ugd, arnC, murF

Subsystem: Cell Envelope Biosynthesis